cicloprolol
Rattus norvegicus, Comparative Toxicogenomics Database, MeSH C053708

Interactions in context:
- cicloprolol binds to and results in decreased activity of ADRB1 protein (PMID 2888869)
